dihydrogeodin (cpd34029) in ModelSEED biochemistry

formula C17H13Cl2O7, charge -1, mass 399.184; SMILES COC(=O)c1cc(O)cc(OC)c1C(=O)c1c([O-])c(Cl)c(C)c(Cl)c1O; InChIKey AXIPUIQLQUNOCF-UHFFFAOYSA-M

Synonyms: 4,6-dichloro-2-[4-hydroxy-2-methoxy-6-(methoxycarbonyl)benzoyl]-5-methylbenzene-1,3-bis(olate); dihydrogeodin dianion

MetaCyc CPD-14537; ChEBI 150012

Formed in:
- 2 H2O2 + H+ + 2 Cl- + Sulochrin => 4 H2O + dihydrogeodin (rxn45766)
- 2 O2 + H+ + 2 Cl- + Sulochrin + 2 FADH2 => 4 H2O + 2 FAD + dihydrogeodin (rxn55655)
Consumed in:
- O2 + 2 H+ + Donor-H2 + dihydrogeodin <=> 2 H2O + Acceptor + estin (rxn42148)
- O2 + 2 H+ + 2 dihydrogeodin => 2 H2O + 2 estin (rxn55656)